L-lactaldehyde degradation (aerobic) (PWY0-1317)

Organism: Pseudomonas aeruginosa PAO1
Source: PAMDB

Proteins:
L-lactate dehydrogenase (lldA, PA2382); 3-Oxopropanoate dehydrogenase (bauC, PA0130); probable aldehyde dehydrogenase (PA0219); probable aldehyde dehydrogenase (PA0366); probable aldehyde dehydrogenase (PA0747); probable aldehyde dehydrogenase (PA1027); probable aldehyde dehydrogenase (PA1601); probable aldehyde dehydrogenase (PA2125); probable aldehyde dehydrogenase (PA2217); probable aldehyde dehydrogenase (PA2378); probable aldehyde dehydrogenase (PA3504); 7-alpha-hydroxysteroid dehydrogenase (hdhA, PA4022); probable aldehyde dehydrogenase (PA4073); probable aldehyde dehydrogenase (PA4189); probable aldehyde dehydrogenase (PA4899); Gamma-glutamyl-gamma-aminobutyraldehyde dehydrogenase (puuC, PA5312)

Metabolites:
H2O; NAD+; L-lactaldehyde; NADH; H+; (S)-lactate; pyruvate